transmembrane protein 44
KEGG ortholog K28770
Symbol: TMEM44

## Genes in model organisms
  Homo sapiens (human): TMEM44
  Rattus norvegicus (rat): Tmem44
